Functional roles, each with the reactions it catalyses.

Acetyl-coenzyme A synthetase (EC 6.2.1.1)
  rxn00175: ATP + CoA + Acetate <=> PPi + AMP + Acetyl-CoA
  rxn00669: ATP + CoA + Propionate <=> ADP + Phosphate + Propionyl-CoA
  rxn00675: CoA + Propionyladenylate => AMP + H+ + Propionyl-CoA
  rxn00986: PPi + Propionyladenylate => ATP + H+ + Propionate
Propionate--CoA ligase (EC 6.2.1.17)
  rxn00669: ATP + CoA + Propionate <=> ADP + Phosphate + Propionyl-CoA
  rxn00674: ATP + CoA + Propionate <=> PPi + AMP + Propionyl-CoA

Name of this SEED subsystem: Protein Acetylation and Deacetylation in Bacteria
Class: Protein Metabolism > Protein processing and modification